Pathway: protoporphyrin-IX biosynthesis
Organism: Campylobacter hominis (strain ATCC BAA-381 / DSM 21671 / CCUG 45161 / LMG 19568 / NCTC 13146 / CH001A)

Class: Porphyrin-containing compound metabolism

Sub-pathway: 5-aminolevulinate from L-glutamyl-tRNA(Glu)
Step 1 of 2: Glutamyl-tRNA reductase, gene hemA (CHAB381_0896), UniProt A7I1R7, EC 1.2.1.70
  (S)-4-amino-5-oxopentanoate + tRNA(Glu) + NADP(+) = L-glutamyl-tRNA(Glu) + NADPH + H(+) [RHEA:12344]
  Function: Catalyzes the NADPH-dependent reduction of glutamyl-tRNA(Glu) to glutamate 1-semialdehyde (GSA).
  Evidence for the pathway: by sequence model
Step 2 of 2: Glutamate-1-semialdehyde 2,1-aminomutase, gene hemL (CHAB381_1034), UniProt A7I252, EC 5.4.3.8
  (S)-4-amino-5-oxopentanoate = 5-aminolevulinate [RHEA:14265]
  Cofactors: pyridoxal 5'-phosphate
  Location: Cytoplasm
  Evidence for the pathway: by sequence model

Sub-pathway: coproporphyrinogen-III from 5-aminolevulinate
Step 2 of 4: Porphobilinogen deaminase, gene hemC (CHAB381_0899), UniProt A7I1S0, EC 2.5.1.61
  4 porphobilinogen + H2O = hydroxymethylbilane + 4 NH4(+) [RHEA:13185]
  Cofactors: dipyrromethane
  Evidence for the pathway: by sequence model
Step 4 of 4: Uroporphyrinogen decarboxylase, gene hemE (CHAB381_1268), UniProt A7I2S8, EC 4.1.1.37
  uroporphyrinogen III + 4 H(+) = coproporphyrinogen III + 4 CO2 [RHEA:19865]
  Location: Cytoplasm
  Function: Catalyzes the decarboxylation of four acetate groups of uroporphyrinogen-III to yield coproporphyrinogen-III.
  Evidence for the pathway: by sequence model
